superpathway of gibberellin GA12 biosynthesis

Source: MetaCyc pathway diagram

Processes:
1. GGPP => (-)-ent-copalyl diphosphate
   catalysed by: ent-kaurene synthase; CPS [chloroplast]; ent-copalyl diphosphate synthase
2. (-)-ent-copalyl diphosphate => ent-kaurene + diphosphate
   catalysed by: ent-kaurene synthase B; AtKS [chloroplast]
3. H+ + ent-kaurene + O2 + NADPH => NADP+ + ent-kaurenol + H2O
   catalysed by: PsKO1; GA3 [chloroplast]; ent-kaurene oxidase
4. H+ + ent-kaurenol + O2 + NADPH => ent-kaurenal + NADP+ + 2 H2O
   catalysed by: GA3 [chloroplast]; ent-kaurene oxidase; PsKO1
5. NADPH + O2 + ent-kaurenal => H2O + ent-kaur-16-en-19-oate + NADP+
   catalysed by: PsKO1; GA3 [chloroplast]; ent-kaurene oxidase
6. ent-kaur-16-en-19-oate + H+ + NADPH + O2 => NADP+ + ent-7α-hydroxykaur-16-en-19-oate + H2O
   catalysed by: gibberellin 3β-hydroxylase / ent-kaurenoate oxidase; AtKAO1; AtKAO2; PsKAO1; ent-kaurenoate oxidase
7. H+ + O2 + NADPH + ent-7α-hydroxykaur-16-en-19-oate => 2 H2O + gibberellin A12-aldehyde + NADP+
   catalysed by: AtKAO1; gibberellin 3β-hydroxylase / ent-kaurenoate oxidase; ent-kaurenoate oxidase; AtKAO2; PsKAO1
8. gibberellin A12-aldehyde + NADPH + O2 => NADP+ + gibberellin A12 + H2O
   catalysed by: gibberellin 3β-hydroxylase / ent-kaurenoate oxidase; AtKAO2; AtKAO1; PsKAO1; ent-kaurenoate oxidase

Identifier: PWY-5053
